Sco-GEM: superpathway of branched chain amino acid biosynthesis
Organism: Streptomyces coelicolor A3(2)
1 reaction and 2 genes.
The model file names no subsystems; reactions are grouped by the subsystem or pathway that their identifiers have in BiGG, VMH, KEGG or MetaCyc, so a group may be only a fragment of its pathway.

1. acetohydroxy acid isomeroreductase (KARA1i), EC 1.1.1.86
   (S)-2-Acetolactate + H+ + Nicotinamide adenine dinucleotide phosphate - reduced <-> (R)-2,3-Dihydroxy-3-methylbutanoate + Nicotinamide adenine dinucleotide phosphate  (cytoplasm)
   Genes: SCO5514 or SCO7154
   Rhea 22071; KEGG R04439; MetaNetX MNXR97523, MNXR119811